One subsystem of Szappanos2011_GeneticInteractionNetwork_YeastMetabolism (BioModels MODEL1107190000), a genome-scale metabolic model of Saccharomyces cerevisiae: 63 reactions and 22 genes.

- 2 Acetyl CoA -> Acetoacetyl CoA + CoA in the cytosol. acetyl CoA C acetyltransferase (EC 2.3.1.9), encoded by ERG10 [YPL028W].
- 2 Acetyl CoA -> Acetoacetyl CoA + CoA in the mitochondria. acetyl CoA C acetyltransferase mitochondrial (EC 2.3.1.9), encoded by ERG10 [YPL028W].
- Acetyl CoA + ATP + Bicarbonate <-> ADP + H + Malonyl CoA + Phosphate in the cytosol. acetyl CoA carboxylase reversible reaction (EC 6.4.1.2), encoded by ACC1 [YNR016C].
- 3 H + Malonyl CoA + 2 Nicotinamide adenine dinucleotide phosphate reduced + octanoate n C80 -> CO2 + CoA + Decanoate n C100 + H2O + 2 NADP+ in the cytosol. fatty acid synthase n C100 (EC 2.3.1.85), encoded by ACB1 [YGR037C] and ACC1 [YNR016C] and (FAS1 [YKL182W] and FAS2 [YPL231W]).
- Decanoate n C100 + 3 H + Malonyl CoA + 2 Nicotinamide adenine dinucleotide phosphate reduced -> CO2 + CoA + Dodecanoate n C120 + H2O + 2 NADP+ in the cytosol. fatty acid synthase n C120 (EC 2.3.1.85), encoded by ACB1 [YGR037C] and ACC1 [YNR016C] and (FAS1 [YKL182W] and FAS2 [YPL231W]).
- Dodecanoyl ACP n C120ACP + H2O <-> acyl carrier protein + Dodecanoate n C120 + H in the cytosol. fatty acyl ACP hydrolase (EC 3.1.2.14), encoded by FAS1 [YKL182W] and FAS2 [YPL231W].
- acyl carrier protein + Acetyl CoA <-> Acetyl ACP + CoA in the cytosol. Acetyl CoA ACP transacylase (EC 2.3.1.38), encoded by FAS1 [YKL182W] and FAS2 [YPL231W].
- H2O + Myristoyl ACP n C140ACP <-> acyl carrier protein + H + tetradecanoate n C140 in the cytosol. fatty acyl ACP hydrolase (EC 3.1.2.14), encoded by FAS1 [YKL182W] and FAS2 [YPL231W].
- H2O + cis tetradec 7 enoyl acyl carrier protein n C141 <-> acyl carrier protein + H + tetradecenoate n C141 in the cytosol. fatty acyl ACP hydrolase (EC 3.1.2.14), encoded by FAS1 [YKL182W] and FAS2 [YPL231W].
- H2O + Palmitoyl ACP n C160ACP <-> acyl carrier protein + H + Hexadecanoate n C160 in the cytosol. fatty acyl ACP hydrolase (EC 3.1.2.14), encoded by FAS1 [YKL182W] and FAS2 [YPL231W].
- H2O + cis hexadec 9 enoyl acyl carrier protein n C161 <-> acyl carrier protein + H + Hexadecenoate n C161 in the cytosol. fatty acyl ACP hydrolase (EC 3.1.2.14), encoded by FAS1 [YKL182W] and FAS2 [YPL231W].
- H2O + Octadecanoyl ACP n C180ACP <-> acyl carrier protein + H + octadecanoate n C180 in the cytosol. fatty acyl ACP hydrolase (EC 3.1.2.14), encoded by FAS1 [YKL182W] and FAS2 [YPL231W].
- H2O + cis octadec 11 enoyl acyl carrier protein n C181 <-> acyl carrier protein + H + octadecenoate n C181 in the cytosol. fatty acyl ACP hydrolase (EC 3.1.2.14), encoded by FAS1 [YKL182W] and FAS2 [YPL231W].
- H2O + Octadecynoyl ACP n C182ACP <-> acyl carrier protein + H + octadecadienoate n C182 in the cytosol. fatty acyl ACP hydrolase (EC 3.1.2.14), encoded by FAS1 [YKL182W] and FAS2 [YPL231W].
- acyl carrier protein + Malonyl CoA <-> CoA + Malonyl acyl carrier protein in the cytosol. Malonyl CoA ACP transacylase (EC 2.3.1.39), encoded by FAS1 [YKL182W] and FAS2 [YPL231W].
- ATP + CoA + octadecadienoate n C182 <-> AMP + Octadecynoyl CoA n C182CoA + Diphosphate in the cytosol. fatty acid CoA ligase octadecynoate (EC 6.2.1.3), encoded by FAA1 [YOR317W] or FAA4 [YMR246W] or FAA3 [YIL009W].
- ATP + CoA + octadecenoate n C181 <-> AMP + Octadecenoyl CoA n C181CoA + Diphosphate in the cytosol. fatty acid CoA ligase octadecenoate (EC 6.2.1.3), encoded by FAA1 [YOR317W] or FAA3 [YIL009W] or FAA4 [YMR246W].
- H + Nicotinamide adenine dinucleotide phosphate reduced + O2 + Octadecenoyl CoA n C181CoA -> 2 H2O + NADP+ + Octadecynoyl CoA n C182CoA in the cytosol. Oleoyl CoA desaturase n C181CoA n C182CoA (EC 1.14.19.1), no gene assigned.
- ATP + CoA + octadecanoate n C180 <-> AMP + Diphosphate + Stearoyl CoA n C180CoA in the cytosol. fatty acid CoA ligase octadecanoate (EC 6.2.1.3), encoded by FAA1 [YOR317W] or FAA3 [YIL009W] or FAA4 [YMR246W].
- H + Nicotinamide adenine dinucleotide phosphate reduced + O2 + Stearoyl CoA n C180CoA -> 2 H2O + NADP+ + Octadecenoyl CoA n C181CoA in the cytosol. stearoyl CoA desaturase n C180CoA n C181CoA (EC 1.14.19.1), encoded by OLE1 [YGL055W].
- 9 H + 3 Malonyl CoA + 6 Nicotinamide adenine dinucleotide phosphate reduced + octadecanoate n C180 -> 3 CO2 + 3 CoA + 3 H2O + 6 NADP+ + tetracosanoate n C240 in the cytosol. fatty acid synthase n C240 lumped reaction (EC 2.3.1.85), encoded by ELO2 [YCR034W] and ELO3 [YLR372W] and TSC13 [YDL015C].
- 3 H + Malonyl CoA + 2 Nicotinamide adenine dinucleotide phosphate reduced + tetracosanoate n C240 -> CO2 + CoA + H2O + hexacosanoate n C260 + 2 NADP+ in the cytosol. fatty acid synthase n C260 (EC 2.3.1.85), encoded by ELO2 [YCR034W] and ELO3 [YLR372W] and TSC13 [YDL015C].
- ATP + CoA + Hexadecenoate n C161 <-> AMP + Hexadecenoyl CoA n C161CoA + Diphosphate in the cytosol. fatty acid CoA ligase hexadecenoate (EC 6.2.1.3), encoded by FAA1 [YOR317W] or FAA3 [YIL009W] or FAA4 [YMR246W].
- ATP + CoA + Hexadecanoate n C160 <-> AMP + Palmitoyl CoA n C160CoA + Diphosphate in the cytosol. fatty acid CoA ligase hexadecanoate (EC 6.2.1.3), encoded by FAA1 [YOR317W] or FAA3 [YIL009W] or FAA4 [YMR246W].
- H + Nicotinamide adenine dinucleotide phosphate reduced + O2 + Palmitoyl CoA n C160CoA -> 2 H2O + Hexadecenoyl CoA n C161CoA + NADP+ in the cytosol. Palmitoyl CoA desaturase n C160CoA n C161CoA (EC 1.14.19.1), encoded by OLE1 [YGL055W].
- 3 H + Malonyl CoA + 2 Nicotinamide adenine dinucleotide phosphate reduced + Palmitoyl CoA n C160CoA -> CO2 + CoA + H2O + 2 NADP+ + Stearoyl CoA n C180CoA in the cytosol. fatty acyl CoA synthase n C180CoA (EC 2.3.1.86), encoded by ACB1 [YGR037C] and ACC1 [YNR016C] and (FAS1 [YKL182W] and FAS2 [YPL231W]).
- 3 H + Hexadecanoate n C160 + Malonyl CoA + 2 Nicotinamide adenine dinucleotide phosphate reduced -> CO2 + CoA + H2O + 2 NADP+ + octadecanoate n C180 in the cytosol. fatty acid synthase n C180 (EC 2.3.1.85), encoded by ACB1 [YGR037C] and ACC1 [YNR016C] and (FAS1 [YKL182W] and FAS2 [YPL231W]).
- 4 H + Hexadecanoate n C160 + Malonyl CoA + 3 Nicotinamide adenine dinucleotide phosphate reduced + O2 -> CO2 + CoA + 3 H2O + 3 NADP+ + octadecenoate n C181 in the cytosol. fatty acid synthase n C181 (EC 2.3.1.85), encoded by ELO1 [YJL196C].
- ATP + CoA + tetradecenoate n C141 <-> AMP + Diphosphate + Tetradecenoyl CoA n C141CoA in the cytosol. fatty acid CoA ligase tetradecenoate (EC 6.2.1.3), encoded by FAA1 [YOR317W] or FAA3 [YIL009W] or FAA4 [YMR246W].
- ATP + CoA + tetradecanoate n C140 <-> AMP + Diphosphate + Tetradecanoyl CoA n C140CoA in the cytosol. fatty acid CoA ligase tetradecanoate (EC 6.2.1.3), encoded by FAA1 [YOR317W] or FAA3 [YIL009W] or FAA4 [YMR246W].
- H + Nicotinamide adenine dinucleotide phosphate reduced + O2 + Tetradecanoyl CoA n C140CoA -> 2 H2O + NADP+ + Tetradecenoyl CoA n C141CoA in the cytosol. Myristicoyl CoA desaturase n C140CoA n C141CoA (EC 1.14.19.1), no gene assigned.
- 3 H + Malonyl CoA + 2 Nicotinamide adenine dinucleotide phosphate reduced + Tetradecanoyl CoA n C140CoA -> CO2 + CoA + H2O + 2 NADP+ + Palmitoyl CoA n C160CoA in the cytosol. fatty acyl CoA synthase n C160CoA (EC 2.3.1.86), encoded by ACB1 [YGR037C] and ACC1 [YNR016C] and (FAS1 [YKL182W] and FAS2 [YPL231W]).
- 3 H + Malonyl CoA + 2 Nicotinamide adenine dinucleotide phosphate reduced + tetradecanoate n C140 -> CO2 + CoA + H2O + Hexadecanoate n C160 + 2 NADP+ in the cytosol. fatty acid synthase n C160 (EC 2.3.1.85), encoded by ACB1 [YGR037C] and ACC1 [YNR016C] and (FAS1 [YKL182W] and FAS2 [YPL231W]).
- 4 H + Malonyl CoA + 3 Nicotinamide adenine dinucleotide phosphate reduced + O2 + tetradecanoate n C140 -> CO2 + CoA + 3 H2O + Hexadecenoate n C161 + 3 NADP+ in the cytosol. fatty acid synthase n C161 (EC 2.3.1.85), encoded by ELO1 [YJL196C].
- Dodecanoate n C120 + 3 H + Malonyl CoA + 2 Nicotinamide adenine dinucleotide phosphate reduced -> CO2 + CoA + H2O + 2 NADP+ + tetradecanoate n C140 in the cytosol. fatty acid synthase n C140 (EC 2.3.1.85), encoded by ACB1 [YGR037C] and ACC1 [YNR016C] and (FAS1 [YKL182W] and FAS2 [YPL231W]).
- Dodecanoate n C120 + 4 H + Malonyl CoA + 3 Nicotinamide adenine dinucleotide phosphate reduced + O2 -> CO2 + CoA + 3 H2O + 3 NADP+ + tetradecenoate n C141 in the cytosol. fatty acid synthase n C141 (EC 2.3.1.85), encoded by ELO1 [YJL196C].
- 3 H + Malonyl CoA + 2 Nicotinamide adenine dinucleotide phosphate reduced + Octanoyl CoA n C80CoA -> CO2 + CoA + Decanoyl CoA n C100CoA + H2O + 2 NADP+ in the cytosol. fatty acyl CoA synthase n C100CoA (EC 2.3.1.86), encoded by ACB1 [YGR037C] and ACC1 [YNR016C] and (FAS1 [YKL182W] and FAS2 [YPL231W]).
- Decanoyl CoA n C100CoA + 3 H + Malonyl CoA + 2 Nicotinamide adenine dinucleotide phosphate reduced -> CO2 + CoA + Dodecanoyl CoA n C120CoA + H2O + 2 NADP+ in the cytosol. fatty acyl CoA synthase n C120CoA (EC 2.3.1.86), encoded by ACB1 [YGR037C] and ACC1 [YNR016C] and (FAS1 [YKL182W] and FAS2 [YPL231W]).
- Dodecanoyl CoA n C120CoA + 3 H + Malonyl CoA + 2 Nicotinamide adenine dinucleotide phosphate reduced -> CO2 + CoA + H2O + 2 NADP+ + Tetradecanoyl CoA n C140CoA in the cytosol. fatty acyl CoA synthase n C140CoA (EC 2.3.1.86), encoded by ACB1 [YGR037C] and ACC1 [YNR016C] and (FAS1 [YKL182W] and FAS2 [YPL231W]).
- Acetyl CoA + 9 H + 3 Malonyl CoA + 6 Nicotinamide adenine dinucleotide phosphate reduced -> 3 CO2 + 3 CoA + 3 H2O + 6 NADP+ + Octanoyl CoA n C80CoA in the cytosol. fatty acyl CoA synthase n C80CoA lumped reaction (EC 2.3.1.86), encoded by ACB1 [YGR037C] and ACC1 [YNR016C] and (FAS1 [YKL182W] and FAS2 [YPL231W]).
- Acetyl CoA + 8 H + 3 Malonyl CoA + 6 Nicotinamide adenine dinucleotide phosphate reduced -> 3 CO2 + 4 CoA + 2 H2O + 6 NADP+ + octanoate n C80 in the cytosol. fatty acid synthase n C80 lumped reaction (EC 2.3.1.85), encoded by ACB1 [YGR037C] and ACC1 [YNR016C] and (FAS1 [YKL182W] and FAS2 [YPL231W]).
- Acetyl CoA + ATP + Bicarbonate <-> ADP + H + Malonyl CoA + Phosphate in the mitochondria. Acetyl Coa carboxylase mitochondrial (EC 6.4.1.2), encoded by HFA1 [YMR207C].
- acyl carrier protein + Malonyl CoA <-> CoA + Malonyl acyl carrier protein in the mitochondria. Malonyl CoA ACP transacylase mitochondrial (EC 2.3.1.39), encoded by ACP1 [YKL192C] and CEM1 [YER061C] and HTD2 [YHR067W] and MCT1 [YOR221C] and ETR1 [YBR026C] and OAR1 [YKL055C].
- 3 H + Malonyl acyl carrier protein + 2 Nicotinamide adenine dinucleotide phosphate reduced + Octanoyl ACP n C80ACP -> acyl carrier protein + CO2 + Decanoyl ACP n C100ACP + H2O + 2 NADP+ in the mitochondria. fatty acyl ACP synthase n C100ACP mitochondrial, encoded by ACP1 [YKL192C] and CEM1 [YER061C] and HTD2 [YHR067W] and MCT1 [YOR221C] and ETR1 [YBR026C] and OAR1 [YKL055C].
- acyl carrier protein + Acetyl CoA <-> Acetyl ACP + CoA in the mitochondria. Acetyl CoA ACP transacylase (EC 2.3.1.41), encoded by ACP1 [YKL192C] and CEM1 [YER061C] and HTD2 [YHR067W] and MCT1 [YOR221C] and ETR1 [YBR026C] and OAR1 [YKL055C].
- Acetyl ACP + 9 H + 3 Malonyl acyl carrier protein + 6 Nicotinamide adenine dinucleotide phosphate reduced -> 3 acyl carrier protein + 3 CO2 + 3 H2O + 6 NADP+ + Octanoyl ACP n C80ACP in the mitochondria. fatty acyl ACP synthase n C80ACP mitochondrial lumped reaction, encoded by ACP1 [YKL192C] and CEM1 [YER061C] and HTD2 [YHR067W] and MCT1 [YOR221C] and ETR1 [YBR026C] and OAR1 [YKL055C].
- Decanoyl ACP n C100ACP + 3 H + Malonyl acyl carrier protein + 2 Nicotinamide adenine dinucleotide phosphate reduced -> acyl carrier protein + CO2 + Dodecanoyl ACP n C120ACP + H2O + 2 NADP+ in the mitochondria. fatty acyl ACP synthase n C120ACP mitochondrial, encoded by ACP1 [YKL192C] and CEM1 [YER061C] and HTD2 [YHR067W] and MCT1 [YOR221C] and ETR1 [YBR026C] and OAR1 [YKL055C].
- Dodecanoyl ACP n C120ACP + 3 H + Malonyl acyl carrier protein + 2 Nicotinamide adenine dinucleotide phosphate reduced -> acyl carrier protein + CO2 + H2O + Myristoyl ACP n C140ACP + 2 NADP+ in the mitochondria. fatty acyl ACP synthase n C140ACP mitochondrial, encoded by ACP1 [YKL192C] and CEM1 [YER061C] and HTD2 [YHR067W] and MCT1 [YOR221C] and ETR1 [YBR026C] and OAR1 [YKL055C].
- 3 H + Malonyl acyl carrier protein + Myristoyl ACP n C140ACP + 2 Nicotinamide adenine dinucleotide phosphate reduced -> acyl carrier protein + CO2 + H2O + 2 NADP+ + Palmitoyl ACP n C160ACP in the mitochondria. fatty acyl ACP synthase n C160ACP mitochondrial, encoded by ACP1 [YKL192C] and CEM1 [YER061C] and HTD2 [YHR067W] and MCT1 [YOR221C] and ETR1 [YBR026C] and OAR1 [YKL055C].
- 3 H + Malonyl acyl carrier protein + 2 Nicotinamide adenine dinucleotide phosphate reduced + Palmitoyl ACP n C160ACP -> acyl carrier protein + CO2 + H2O + 2 NADP+ + Octadecanoyl ACP n C180ACP in the mitochondria. fatty acyl ACP synthase n C180ACP mitochondrial, encoded by ACP1 [YKL192C] and CEM1 [YER061C] and HTD2 [YHR067W] and MCT1 [YOR221C] and ETR1 [YBR026C] and OAR1 [YKL055C].
- 4 H + Malonyl acyl carrier protein + 3 Nicotinamide adenine dinucleotide phosphate reduced + O2 + Palmitoyl ACP n C160ACP -> acyl carrier protein + CO2 + 3 H2O + 3 NADP+ + cis octadec 11 enoyl acyl carrier protein n C181 in the mitochondria. fatty acyl ACP synthase n C181ACP mitochondrial, encoded by ACP1 [YKL192C] and CEM1 [YER061C] and HTD2 [YHR067W] and MCT1 [YOR221C] and ETR1 [YBR026C] and OAR1 [YKL055C].
- 5 H + Malonyl acyl carrier protein + 4 Nicotinamide adenine dinucleotide phosphate reduced + 2 O2 + Palmitoyl ACP n C160ACP -> acyl carrier protein + CO2 + 5 H2O + 4 NADP+ + Octadecynoyl ACP n C182ACP in the mitochondria. fatty acyl ACP synthase n C182ACP mitochondrial, encoded by ACP1 [YKL192C] and CEM1 [YER061C] and HTD2 [YHR067W] and MCT1 [YOR221C] and ETR1 [YBR026C] and OAR1 [YKL055C].
- 4 H + Malonyl acyl carrier protein + Myristoyl ACP n C140ACP + 3 Nicotinamide adenine dinucleotide phosphate reduced + O2 -> acyl carrier protein + CO2 + 3 H2O + cis hexadec 9 enoyl acyl carrier protein n C161 + 3 NADP+ in the mitochondria. fatty acyl ACP synthase n C161ACP mitochondrial, encoded by ACP1 [YKL192C] and CEM1 [YER061C] and HTD2 [YHR067W] and MCT1 [YOR221C] and ETR1 [YBR026C] and OAR1 [YKL055C].
- Dodecanoyl ACP n C120ACP + 4 H + Malonyl acyl carrier protein + 3 Nicotinamide adenine dinucleotide phosphate reduced + O2 -> acyl carrier protein + CO2 + 3 H2O + 3 NADP+ + cis tetradec 7 enoyl acyl carrier protein n C141 in the mitochondria. fatty acyl ACP synthase n C141ACP mitochondrial, encoded by ACP1 [YKL192C] and CEM1 [YER061C] and HTD2 [YHR067W] and MCT1 [YOR221C] and ETR1 [YBR026C] and OAR1 [YKL055C].
- ATP + CoA + Decanoate n C100 <-> AMP + Decanoyl CoA n C100CoA + Diphosphate in the peroxisome. fatty acid CoA ligase decanoate peroxisomal (EC 6.2.1.3), encoded by FAA2 [YER015W].
- ATP + CoA + Dodecanoate n C120 <-> AMP + Dodecanoyl CoA n C120CoA + Diphosphate in the peroxisome. fatty acid CoA ligase dodecanoate peroxisomal (EC 6.2.1.3), encoded by FAA2 [YER015W].
- ATP + CoA + tetradecanoate n C140 <-> AMP + Diphosphate + Tetradecanoyl CoA n C140CoA in the peroxisome. fatty acid CoA ligase tetradecanoate peroxisomal (EC 6.2.1.3), encoded by FAA2 [YER015W].
- ATP + CoA + tetradecenoate n C141 <-> AMP + Diphosphate + Tetradecenoyl CoA n C141CoA in the peroxisome. fatty acid CoA ligase tetradecenoate peroxisomal (EC 6.2.1.3), encoded by FAA2 [YER015W].
- ATP + CoA + Hexadecanoate n C160 <-> AMP + Palmitoyl CoA n C160CoA + Diphosphate in the peroxisome. fatty acid CoA ligase hexadecanoate peroxisomal (EC 6.2.1.3), encoded by FAA2 [YER015W].
- ATP + CoA + Hexadecenoate n C161 <-> AMP + Hexadecenoyl CoA n C161CoA + Diphosphate in the peroxisome. fatty acid CoA ligase hexadecenoate peroxisomal (EC 6.2.1.3), encoded by FAA2 [YER015W].
- ATP + CoA + tetracosanoate n C240 <-> AMP + Diphosphate + tetracosanoyl CoA n C240CoA in the peroxisome. fatty acid CoA ligase n C240 peroxisomal (EC 6.2.1.3), encoded by FAT1 [YBR041W].
- ATP + CoA + hexacosanoate n C260 <-> AMP + Hexacosanoyl CoA n C260CoA + Diphosphate in the peroxisome. fatty acid CoA ligase n C260 peroxisomal (EC 6.2.1.3), encoded by FAT1 [YBR041W].
- ATP + CoA + octanoate n C80 <-> AMP + Octanoyl CoA n C80CoA + Diphosphate in the peroxisome. fatty acid CoA ligase octanoate peroxisomal (EC 6.2.1.2), encoded by FAA2 [YER015W].

Genes: ERG10, ACC1, HFA1, FAS1, FAS2, ACP1, CEM1, HTD2, MCT1, ETR1, OAR1, OLE1, FAA2, FAA1, FAA3, FAA4, FAT1, ACB1, ELO1, ELO2, ELO3, TSC13

Subsystem: Fatty Acid  Biosynthesis